MNXR159918: O antigen group O:39 flippase

Reaction: Periplasmic O antigen group O:39 repeat unit on undecaprenyl diphosphate carrier (MNXM1094359) [side 1] = Periplasmic O antigen group O:39 repeat unit on undecaprenyl diphosphate carrier (MNXM1094359) [side 2]
Mass and charge balanced. Transport between compartments.

The same reaction in each source database:
- BiGG OA39F (O antigen group O:39 flippase): Periplasmic O antigen group O:39 repeat unit on undecaprenyl diphosphate carrier [periplasm] = Periplasmic O antigen group O:39 repeat unit on undecaprenyl diphosphate carrier [cytosol]
